Dendritic Cell module (part 2 of 2)
AsthmaMap. Organism: Homo sapiens.

- PDPK1 [Dendritic cell:cytosol] -> CHUK; IKBKB [Dendritic cell:cytosol]
- HRAS [Dendritic cell:cytosol] -> RAF1 [Dendritic cell:cytosol]
- RAF1 [Dendritic cell:cytosol] -> MAP2K1; MAP2K2 [Dendritic cell:cytosol]
- JAK2 [Dendritic cell:cytosol] -> STAT1;STAT2;IRF9 [Dendritic cell:nucleus]
- JAK2 [Dendritic cell:cytosol] -> PTK2B [Dendritic cell:cytosol]
- JAK2 [Dendritic cell:cytosol] -> PLCG1; PLCG2 [Dendritic cell:cytosol]
- JAK2 [Dendritic cell:cytosol] -> STAT3 [Dendritic cell:nucleus]
- JAK2 [Dendritic cell:cytosol] -> STAT4 [Dendritic cell:nucleus]
- JAK2 [Dendritic cell:cytosol] -> STAT5A;STAT5B [Dendritic cell:nucleus]
- JAK2 [Dendritic cell:cytosol] -> STAT6 [Dendritic cell:nucleus]
- JAK2 [Dendritic cell:cytosol] -> PIK3R1; PIK3R2; PIK3R3 [Dendritic cell:cytosol]
- PTK2B [Dendritic cell:cytosol] -> MAP3K4 [Dendritic cell:cytosol]
- MAP3K4 [Dendritic cell:cytosol] -> MAP2K6 [Dendritic cell:cytosol]
- MAP2K6 [Dendritic cell:cytosol] -> MAPK14;MAPK11;MAPK13;MAPK12 [Dendritic cell:cytosol]
- STAT4 [Dendritic cell:nucleus] -> Cell proliferation [Dendritic cell:cytosol]
- IFNB1 [Dendritic cell:cytosol] -> Antiviral actions of Interferons [Dendritic cell:cytosol]
- Antiviral actions of Interferons [Dendritic cell:cytosol] -> Antiviral response [Dendritic cell:cytosol]
- EIF2AK2 [Dendritic cell:cytosol] -> Regulation of EIF2 activity [Dendritic cell:cytosol]
- Regulation of EIF2 activity [Dendritic cell:cytosol] -> Regulation of translation [Dendritic cell:cytosol]
- SMAD7 [Dendritic cell:nucleus] -> TGF-beta receptor signaling [Dendritic cell:cytosol]
- CDKN1A [Dendritic cell:cytosol] -> ATM/ART regulation of G1/S checkpoint [Dendritic cell:cytosol]
- RPS6KA1; RPS6KA2; RPS6KA3 [Dendritic cell:cytosol] -> CREB1 [Dendritic cell:nucleus]
- RELA;REL; NFKB1;RELB; NFKB2 [Dendritic cell:cytosol] -> IL1B [Dendritic cell:cytosol]
- RELA;REL; NFKB1;RELB; NFKB2 [Dendritic cell:cytosol] -> IL12B [Dendritic cell:cytosol]
- RELA;REL; NFKB1;RELB; NFKB2 [Dendritic cell:cytosol] -> IL6 [Dendritic cell:cytosol]
- RELA;REL; NFKB1;RELB; NFKB2 [Dendritic cell:cytosol] -> CXCL8 [Dendritic cell:cytosol]
- RELA;REL; NFKB1;RELB; NFKB2 [Dendritic cell:cytosol] -> IRF7 [Dendritic cell:nucleus]
- RELA;REL; NFKB1;RELB; NFKB2 [Dendritic cell:cytosol] -> TNF [Dendritic cell:cytosol]
- RELA;REL; NFKB1;RELB; NFKB2 [Dendritic cell:cytosol] -> MAP3K8 [Dendritic cell:cytosol]
- RELA;REL; NFKB1;RELB; NFKB2 [Dendritic cell:cytosol] -> Immune response [Dendritic cell:cytosol]
- RELA;REL; NFKB1;RELB; NFKB2 [Dendritic cell:cytosol] -> Inflammatory response [Dendritic cell:cytosol]
- RELA;REL; NFKB1;RELB; NFKB2 [Dendritic cell:cytosol] -> Regulation of apoptosis [Dendritic cell:cytosol]
- RELA;REL; NFKB1;RELB; NFKB2 [Dendritic cell:cytosol] -> CCL2 [Dendritic cell:cytosol]
- RELA;REL; NFKB1;RELB; NFKB2 [Dendritic cell:cytosol] -> CLDN7 [Dendritic cell:cytosol]
- RELA;REL; NFKB1;RELB; NFKB2 [Dendritic cell:cytosol] -> TNFSF4 [Dendritic cell:cytosol]
- IRF7 [Dendritic cell:nucleus] -> IFNA1;IFNA10;IFNA13;IFNA14; IFNA16;IFNA17;IFNA2;IFNA21; IFNA4;IFNA5;IFNA6;IFNA7;IFNA8 [Dendritic cell:cytosol]
- IRF7 [Dendritic cell:nucleus] -> IFNB1 [Dendritic cell:cytosol]
- IFNA1;IFNA10;IFNA13;IFNA14; IFNA16;IFNA17;IFNA2;IFNA21; IFNA4;IFNA5;IFNA6;IFNA7;IFNA8 [Dendritic cell:cytosol] -> Antiviral actions of Interferons [Dendritic cell:cytosol]
- CLDN7 [Dendritic cell:cytosol] -> Regulation of tight junction assembly [Dendritic cell:cytosol]
- Regulation of tight junction assembly [Dendritic cell:cytosol] -> Inflammatory response [Dendritic cell:cytosol]
- TNFSF4 [Dendritic cell:cytosol] -> Anti-apoptotic TNFs/NF-kB/Bcl-2 pathway [Dendritic cell:cytosol]
- Anti-apoptotic TNFs/NF-kB/Bcl-2 pathway [Dendritic cell:cytosol] -> Inflammatory response [Dendritic cell:cytosol]
- NFKBIA [Dendritic cell:cytosol] -> RELA;REL; NFKB1;RELB; NFKB2 [Dendritic cell:cytosol]
- TRAF3 [Dendritic cell:cytosol] -> MAP3K14 [Dendritic cell:cytosol]
- MAP3K14 [Dendritic cell:cytosol] -> CHUK; IKBKB [Dendritic cell:cytosol]
- MAP3K14 [Dendritic cell:cytosol] -> RELA;REL; NFKB1;RELB; NFKB2 [Dendritic cell:cytosol]
- BIRC2 [Dendritic cell:cytosol] -> TRAF3 [Dendritic cell:cytosol]
- BIRC3 [Dendritic cell:cytosol] -> TRAF3 [Dendritic cell:cytosol]
- BMX [Dendritic cell:cytosol] -> KDR [Dendritic cell:membrane]
- BMX [Dendritic cell:cytosol] -> PIK3R1; PIK3R2; PIK3R3 [Dendritic cell:cytosol]
- KDR [Dendritic cell:membrane] -> BMX [Dendritic cell:cytosol]
- Autophosphorylation [Dendritic cell:extracellular] -> KDR [Dendritic cell:membrane]
- TSLP [Dendritic cell:extracellular] -> CRLF2; IL7R [Dendritic cell:membrane]
- CRLF2; IL7R [Dendritic cell:membrane] -> JAK1 [Dendritic cell:cytosol]
- CRLF2; IL7R [Dendritic cell:membrane] -> JAK2 [Dendritic cell:cytosol]
- CRLF2; IL7R [Dendritic cell:membrane] -> MAPK10; MAPK8; MAPK9 [Dendritic cell:cytosol]
- CRLF2; IL7R [Dendritic cell:membrane] -> MAPK14;MAPK11;MAPK13;MAPK12 [Dendritic cell:cytosol]
- IFNG [Dendritic cell:extracellular] -> IFNGR1; IFNGR2 [Dendritic cell:membrane]
- IFNGR1; IFNGR2 [Dendritic cell:membrane] -> STAT1;STAT2;IRF9 [Dendritic cell:nucleus]
- IFNGR1; IFNGR2 [Dendritic cell:membrane] -> JAK1 [Dendritic cell:cytosol]
- IFNGR1; IFNGR2 [Dendritic cell:membrane] -> JAK2 [Dendritic cell:cytosol]
- IFNGR1; IFNGR2 [Dendritic cell:membrane] -> MAP3K1 [Dendritic cell:cytosol]
- IFNGR1; IFNGR2 [Dendritic cell:membrane] -> CBL [Dendritic cell:cytosol]
- MAP3K1 [Dendritic cell:cytosol] -> MAP2K4 [Dendritic cell:cytosol]
- MAP3K1 [Dendritic cell:cytosol] -> MAP2K7 [Dendritic cell:cytosol]
- MAP3K1 [Dendritic cell:cytosol] -> MAP2K1; MAP2K2 [Dendritic cell:cytosol]
- MAP2K7 [Dendritic cell:cytosol] -> MAPK10; MAPK8; MAPK9 [Dendritic cell:cytosol]
- CBL [Dendritic cell:cytosol] -> CRKL [Dendritic cell:cytosol]
- CBL [Dendritic cell:cytosol] -> PIK3R1; PIK3R2; PIK3R3 [Dendritic cell:cytosol]
- CRKL [Dendritic cell:cytosol] -> RAPGEF1 [Dendritic cell:cytosol]
- RAPGEF1 [Dendritic cell:cytosol] -> RAP1A [Dendritic cell:cytosol]
- RAP1A [Dendritic cell:cytosol] -> Inhibition of cell proliferation [Dendritic cell:cytosol]
- Flagellin [Dendritic cell:extracellular] -> TLR5 [Dendritic cell:membrane]
- TLR5 [Dendritic cell:membrane] -> MYD88 [Dendritic cell:cytosol]
- MYD88 [Dendritic cell:cytosol] -> IRAK4 [Dendritic cell:cytosol]
- IRAK4 [Dendritic cell:cytosol] -> IRAK1 [Dendritic cell:cytosol]
- IRAK4 [Dendritic cell:cytosol] -> IRAK2 [Dendritic cell:cytosol]
- IRAK4 [Dendritic cell:cytosol] -> PELI1 [Dendritic cell:cytosol]
- IRAK1 [Dendritic cell:cytosol] -> PELI1 [Dendritic cell:cytosol]
- IRAK1 [Dendritic cell:cytosol] -> PELI2 [Dendritic cell:cytosol]
- IRAK1 [Dendritic cell:cytosol] -> PELI3 [Dendritic cell:cytosol]
- IRAK1 [Dendritic cell:cytosol] -> TRAF6 [Dendritic cell:cytosol]
- IRAK1 [Dendritic cell:cytosol] -> IRF7 [Dendritic cell:nucleus]
- PELI1 [Dendritic cell:cytosol] -> IRAK1 [Dendritic cell:cytosol]
- PELI2 [Dendritic cell:cytosol] -> IRAK1 [Dendritic cell:cytosol]
- PELI3 [Dendritic cell:cytosol] -> IRAK1 [Dendritic cell:cytosol]
- TRAF6 [Dendritic cell:cytosol] -> IKBKG [Dendritic cell:cytosol]
- TRAF6 [Dendritic cell:cytosol] -> IRF5 [Dendritic cell:nucleus]
- TRAF6 [Dendritic cell:cytosol] -> TAB2 [Dendritic cell:cytosol]
- TRAF6 [Dendritic cell:cytosol] -> TAB3 [Dendritic cell:cytosol]
- TRAF6 [Dendritic cell:cytosol] -> MAP3K7 [Dendritic cell:cytosol]
- TRAF6 [Dendritic cell:cytosol] -> TRAF6 [Dendritic cell:cytosol]
- TRAF6 [Dendritic cell:cytosol] -> UBB;UBC [Dendritic cell:cytosol]
- TRAF6 [Dendritic cell:cytosol] -> IRF7 [Dendritic cell:nucleus]
- IKBKG [Dendritic cell:cytosol] -> CHUK; IKBKB [Dendritic cell:cytosol]
- IRF5 [Dendritic cell:nucleus] -> IL12B [Dendritic cell:cytosol]
- IRF5 [Dendritic cell:nucleus] -> IL6 [Dendritic cell:cytosol]
- IRF5 [Dendritic cell:nucleus] -> TNF [Dendritic cell:cytosol]
- IRF5 [Dendritic cell:nucleus] -> IFNA1;IFNA10;IFNA13;IFNA14; IFNA16;IFNA17;IFNA2;IFNA21; IFNA4;IFNA5;IFNA6;IFNA7;IFNA8 [Dendritic cell:cytosol]
- TAB2 [Dendritic cell:cytosol] -> TAB1 [Dendritic cell:cytosol]
- TAB2 [Dendritic cell:cytosol] -> MAP3K7 [Dendritic cell:cytosol]
- TAB1 [Dendritic cell:cytosol] -> MAP3K7 [Dendritic cell:cytosol]
- MAP3K7 [Dendritic cell:cytosol] -> MAP2K3 [Dendritic cell:cytosol]
- MAP3K7 [Dendritic cell:cytosol] -> MAP2K4 [Dendritic cell:cytosol]
- MAP3K7 [Dendritic cell:cytosol] -> MAP2K6 [Dendritic cell:cytosol]
- MAP3K7 [Dendritic cell:cytosol] -> MAP3K14 [Dendritic cell:cytosol]
- MAP3K7 [Dendritic cell:cytosol] -> CHUK; IKBKB [Dendritic cell:cytosol]
- MAP2K3 [Dendritic cell:cytosol] -> MAPK14;MAPK11;MAPK13;MAPK12 [Dendritic cell:cytosol]
- TAB3 [Dendritic cell:cytosol] -> TAB1 [Dendritic cell:cytosol]
- TAB3 [Dendritic cell:cytosol] -> MAP3K7 [Dendritic cell:cytosol]
- UBB;UBC [Dendritic cell:cytosol] -> IKBKG [Dendritic cell:cytosol]
- UBB;UBC [Dendritic cell:cytosol] -> MAP3K7 [Dendritic cell:cytosol]
- IRAK2 [Dendritic cell:cytosol] -> TRAF6 [Dendritic cell:cytosol]
- TLR ligands [Dendritic cell:extracellular] -> TLR5 [Dendritic cell:membrane]
- TLR ligands [Dendritic cell:extracellular] -> TLR7 [Dendritic cell:cytosol]
- TLR ligands [Dendritic cell:extracellular] -> TLR8 [Dendritic cell:cytosol]
- TLR ligands [Dendritic cell:extracellular] -> TLR9 [Dendritic cell:cytosol]
- TLR7 [Dendritic cell:cytosol] -> MYD88 [Dendritic cell:cytosol]
- TLR8 [Dendritic cell:cytosol] -> MYD88 [Dendritic cell:cytosol]
- TLR9 [Dendritic cell:cytosol] -> MYD88 [Dendritic cell:cytosol]
- Resiquimod extracellular region [Dendritic cell:extracellular] -> TLR7 [Dendritic cell:cytosol]
- Resiquimod extracellular region [Dendritic cell:extracellular] -> TLR8 [Dendritic cell:cytosol]
- LPS extracellular region [Dendritic cell:extracellular] -> CD14 [Dendritic cell:membrane]
- LPS extracellular region [Dendritic cell:extracellular] -> TLR4 [Dendritic cell:membrane]
- CD14 [Dendritic cell:membrane] -> TLR4 [Dendritic cell:membrane]
- TLR4 [Dendritic cell:membrane] -> TLR3 and TLR4 induce TICAM1-specific signaling pathway [Dendritic cell:cytosol]
- TLR4 [Dendritic cell:membrane] -> MYD88 [Dendritic cell:cytosol]
- TLR4 [Dendritic cell:membrane] -> TIRAP [Dendritic cell:cytosol]
- TIRAP [Dendritic cell:cytosol] -> MYD88 [Dendritic cell:cytosol]
- TIRAP [Dendritic cell:cytosol] -> TRAF6 [Dendritic cell:cytosol]
- Histamine extracellular region [Dendritic cell:extracellular] -> HRH1 [Dendritic cell:membrane]
- Histamine extracellular region [Dendritic cell:extracellular] -> HRH2 [Dendritic cell:membrane]
- Histamine extracellular region [Dendritic cell:extracellular] -> HRH3 [Dendritic cell:membrane]
- Histamine extracellular region [Dendritic cell:extracellular] -> HRH4 [Dendritic cell:membrane]
- HRH1 [Dendritic cell:membrane] -> GNA11;GNAQ [Dendritic cell:cytosol]
- HRH1 [Dendritic cell:membrane] -> GNB1;GNB2;GNB3;GNB4;GNB5; GNG10;GNG11;GNG12;GNG13; GNG2;GNG3;GNG4;GNG5; GNG7;GNG8;GNGT1;GNGT2 [Dendritic cell:cytosol]
- GNA11;GNAQ [Dendritic cell:cytosol] -> GNB1;GNB2;GNB3;GNB4;GNB5; GNG10;GNG11;GNG12;GNG13; GNG2;GNG3;GNG4;GNG5; GNG7;GNG8;GNGT1;GNGT2 [Dendritic cell:cytosol]
- GNA11;GNAQ [Dendritic cell:cytosol] -> PLCB1; PLCB2; PLCB3;PLCB4 [Dendritic cell:cytosol]
- GNB1;GNB2;GNB3;GNB4;GNB5; GNG10;GNG11;GNG12;GNG13; GNG2;GNG3;GNG4;GNG5; GNG7;GNG8;GNGT1;GNGT2 [Dendritic cell:cytosol] -> PLCB1; PLCB2; PLCB3;PLCB4 [Dendritic cell:cytosol]
- PLCB1; PLCB2; PLCB3;PLCB4 [Dendritic cell:cytosol] -> 1,2-Diacyglycerol [Dendritic cell:cytosol]
- PLCB1; PLCB2; PLCB3;PLCB4 [Dendritic cell:cytosol] -> IP3 [Dendritic cell:cytosol]
- HRH2 [Dendritic cell:membrane] -> GNAS [Dendritic cell:cytosol]
- GNAS [Dendritic cell:cytosol] -> ADCY1;ADCY2;ADCY3; ADCY4;ADCY5;ADCY6; ADCY7;ADCY8;ADCY9 [Dendritic cell:cytosol]
- ADCY1;ADCY2;ADCY3; ADCY4;ADCY5;ADCY6; ADCY7;ADCY8;ADCY9 [Dendritic cell:cytosol] -> Cyclic AMP [Dendritic cell:cytosol]
- ADCY1;ADCY2;ADCY3; ADCY4;ADCY5;ADCY6; ADCY7;ADCY8;ADCY9 [Dendritic cell:cytosol] -> Pyrophosphate [Dendritic cell:cytosol]
- Cyclic AMP [Dendritic cell:cytosol] -> PRKAR1A; PRKAR1B; PRKAR2A;PRKAR2B [Dendritic cell:cytosol]
- PRKAR1A; PRKAR1B; PRKAR2A;PRKAR2B [Dendritic cell:cytosol] -> PRKACA; PRKACB; PRKACG [Dendritic cell:cytosol]
- PRKACA; PRKACB; PRKACG [Dendritic cell:cytosol] -> CREB1 [Dendritic cell:nucleus]
- PRKACA; PRKACB; PRKACG [Dendritic cell:cytosol] -> NFATC1 [Dendritic cell:nucleus]
- PRKACA; PRKACB; PRKACG [Dendritic cell:cytosol] -> RAF1 [Dendritic cell:cytosol]
- HRH3 [Dendritic cell:membrane] -> GNAI1;GNAI2; GNAI3;GNAO1; GNAZ [Dendritic cell:cytosol]
- GNAI1;GNAI2; GNAI3;GNAO1; GNAZ [Dendritic cell:cytosol] -> GNB1;GNB2;GNB3;GNB4;GNB5; GNG10;GNG11;GNG12;GNG13; GNG2;GNG3;GNG4;GNG5; GNG7;GNG8;GNGT1;GNGT2 [Dendritic cell:cytosol]
- HRH4 [Dendritic cell:membrane] -> Dendritic cell migration [Dendritic cell:cytosol]
- HRH4 [Dendritic cell:membrane] -> GNAI1;GNAI2; GNAI3;GNAO1; GNAZ [Dendritic cell:cytosol]
- HRH4 [Dendritic cell:membrane] -> GNB1;GNB2;GNB3;GNB4;GNB5; GNG10;GNG11;GNG12;GNG13; GNG2;GNG3;GNG4;GNG5; GNG7;GNG8;GNGT1;GNGT2 [Dendritic cell:cytosol]
- LY96 [Dendritic cell:membrane] -> TLR4 [Dendritic cell:membrane]
- Unmethylated CpG DNA intracellular [Dendritic cell:cytosol] -> TLR9 [Dendritic cell:cytosol]
- Virus ssRNA extracellular region [Dendritic cell:cytosol] -> TLR7 [Dendritic cell:cytosol]
- Virus ssRNA extracellular region [Dendritic cell:cytosol] -> TLR8 [Dendritic cell:cytosol]
- IGHE;IGHJ1;IGHJ2;IGHJ3; IGHJ4;IGHJ5;IGHJ6;IGK; IGKC;IGKJ@;IGKV@;IGL;IGLJ@;IGLV@ [Dendritic cell:cytosol] -> FCER1A; FCER1G; MS4A2 [Dendritic cell:membrane]
- FCER1A; FCER1G; MS4A2 [Dendritic cell:membrane] -> LYN [Dendritic cell:cytosol]
- FCER1A; FCER1G; MS4A2 [Dendritic cell:membrane] -> SYK [Dendritic cell:cytosol]
- LYN [Dendritic cell:cytosol] -> BTK [Dendritic cell:cytosol]
- LYN [Dendritic cell:cytosol] -> FCER1A; FCER1G; MS4A2 [Dendritic cell:membrane]
- LYN [Dendritic cell:cytosol] -> FER [Dendritic cell:cytosol]
- LYN [Dendritic cell:cytosol] -> SYK [Dendritic cell:cytosol]
- BTK [Dendritic cell:cytosol] -> BLNK [Dendritic cell:cytosol]
- BTK [Dendritic cell:cytosol] -> PLCG1; PLCG2 [Dendritic cell:cytosol]
- BLNK [Dendritic cell:cytosol] -> PLCG1; PLCG2 [Dendritic cell:cytosol]
- BLNK [Dendritic cell:cytosol] -> SYK [Dendritic cell:cytosol]
- SYK [Dendritic cell:cytosol] -> BTK [Dendritic cell:cytosol]
- SYK [Dendritic cell:cytosol] -> GAB2 [Dendritic cell:cytosol]
- SYK [Dendritic cell:cytosol] -> LAT [Dendritic cell:membrane]
- SYK [Dendritic cell:cytosol] -> PLCG1; PLCG2 [Dendritic cell:cytosol]
- SYK [Dendritic cell:cytosol] -> LCP2 [Dendritic cell:cytosol]
- SYK [Dendritic cell:cytosol] -> VAV1 [Dendritic cell:cytosol]
- GAB2 [Dendritic cell:cytosol] -> PIK3R1; PIK3R2; PIK3R3 [Dendritic cell:cytosol]
- LAT [Dendritic cell:membrane] -> GRB2 [Dendritic cell:membrane]
- LAT [Dendritic cell:membrane] -> PLCG1; PLCG2 [Dendritic cell:cytosol]
- GRB2 [Dendritic cell:membrane] -> SOS1;SOS2 [Dendritic cell:cytosol]
- GRB2 [Dendritic cell:membrane] -> LCP2 [Dendritic cell:cytosol]
- SOS1;SOS2 [Dendritic cell:cytosol] -> HRAS [Dendritic cell:cytosol]
- LCP2 [Dendritic cell:cytosol] -> VAV1 [Dendritic cell:cytosol]
- VAV1 [Dendritic cell:cytosol] -> RAC1 [Dendritic cell:cytosol]
- RAC1 [Dendritic cell:cytosol] -> PAK2 [Dendritic cell:cytosol]
- PAK2 [Dendritic cell:cytosol] -> MAP3K1 [Dendritic cell:cytosol]
- FER [Dendritic cell:cytosol] -> MAP2K3 [Dendritic cell:cytosol]
- FER [Dendritic cell:cytosol] -> MAP2K6 [Dendritic cell:cytosol]
- UBE2V1 [Dendritic cell:cytosol] -> UBE2N [Dendritic cell:cytosol]
- UBE2N [Dendritic cell:cytosol] -> IKBKG [Dendritic cell:cytosol]
- UBE2N [Dendritic cell:cytosol] -> MAP3K7 [Dendritic cell:cytosol]
- UBE2N [Dendritic cell:cytosol] -> TRAF6 [Dendritic cell:cytosol]
- UBE2N [Dendritic cell:cytosol] -> UBB;UBC [Dendritic cell:cytosol]
- ZFP91 [Dendritic cell:cytosol] -> MAP3K14 [Dendritic cell:cytosol]
- FANCC [Dendritic cell:cytosol] -> STAT1;STAT2;IRF9 [Dendritic cell:nucleus]
- BRCA1 [Dendritic cell:nucleus] -> STAT1;STAT2;IRF9 [Dendritic cell:nucleus]
- MCM5 [Dendritic cell:nucleus] -> STAT1;STAT2;IRF9 [Dendritic cell:nucleus]
- EP300 [Dendritic cell:nucleus] -> STAT1;STAT2;IRF9 [Dendritic cell:nucleus]
- CREBBP [Dendritic cell:nucleus] -> STAT1;STAT2;IRF9 [Dendritic cell:nucleus]
- Immunological synapse formation [Dendritic cell:cytosol] -> CD86 [Dendritic cell:cytosol]
- PTPN11 [Dendritic cell:cytosol] -> MAP3K4 [Dendritic cell:cytosol]
- PTPN11 [Dendritic cell:cytosol] -> PTK2B [Dendritic cell:cytosol]
- PtdIns(4,5)P2 [Dendritic cell:cytosol] -> 1,2-Diacyglycerol [Dendritic cell:cytosol]
- PtdIns(4,5)P2 [Dendritic cell:cytosol] -> IP3 [Dendritic cell:cytosol]
- PtdIns(4,5)P2 [Dendritic cell:cytosol] -> PtdIns(3,4,5)P3 [Dendritic cell:cytosol]
- Ca('2+) [Dendritic cell:endoplasmic reticulum] -> Ca('2+) [Dendritic cell:cytosol]

Genes: IFNG, TNF, TSLP, FCER1A, FCER1G, MS4A2, GRB2, LAT, HRH1, HRH2, HRH3, HRH4, IFNGR1, IFNGR2, CD14, TLR4, LY96, TLR5, KDR, TNFRSF1B, CRLF2, IL7R, PRKCQ, AKT1, AKT2, AKT3, BLNK, PLCG1, PLCG2, SYK, BTK, CALM1, CALM2, CALM3, PPP3CA, PPP3CB, PPP3CC, PLA2G4A, PLA2G4C, LYN, FER, MAP2K3, MAP2K6, GAB2, PIK3R1, PIK3R2, PIK3R3, SOS1, SOS2, LCP2, HRAS, RAF1, CHUK, IKBKB, IKBKG, IGHE, IGHJ1, IGHJ2, IGHJ3, IGHJ4, IGHJ5, IGHJ6, IGK, IGKC, IGKJ, IGKV@, IGL, IGLJ, IGLV@, MAPK10, MAPK8, MAPK9, MAP2K1, MAP2K2, MAPK14, MAPK11, MAPK13, MAPK12, MAP2K4, MAP3K1, MAP2K7, PAK2, PIK3CA, PIK3CB, PIK3CD, RAC1, VAV1, CD86, PRKCA, ADCY1, ADCY2, ADCY3, ADCY4, ADCY5, ADCY6, ADCY7, ADCY8, ADCY9, CCL2, CCL5, IL10, PRKAR1A, PRKAR1B, PRKAR2A, PRKAR2B, MAPK1, MAPK3, GNAI1, GNAI2, GNAI3, GNAO1, GNAZ, GNB1, GNB2, GNB3, GNB4, GNB5, GNG10, GNG11, GNG12, GNG13, GNG2, GNG3, GNG4, GNG5, GNG7, GNG8, GNGT1, GNGT2, GNA11, GNAQ, PLCB1, PLCB2, PLCB3, PLCB4, GNAS, IL1B, IL12B, IL6, CXCL8, CCL3, CCL4, CCL4L1, PRKACA, PRKACB, PRKACG, PRKCD, AFAP1, SRC, RAPGEF1, RAP1A, CAMK2A, CAMK2B, CAMK2D, CAMK2G, CRKL, FANCC, ICAM1, JAK1, JAK2, CBL, SOCS1, EIF2AK2, CDKN1A, PTK2B, MAP3K4, PDPK1, PTPN11, PTGS2, NOS2, UBE2N, MAP3K7, TRAF6, UBB, UBC, RPS6KA4, RPS6KA5, RPS6KA1, RPS6KA2, RPS6KA3, IRAK1, PELI1, PELI2, PELI3, IRAK2, IRAK4, MYD88, MAP3K8, MAP3K14, TAB1, TAB2, TAB3, TIRAP, UBE2V1, TLR7, TLR8, TLR9, RELA, REL, NFKB1, RELB, NFKB2, IFNA1, IFNA10, IFNA13, IFNA14, IFNA16, IFNA17, IFNA2, IFNA21, IFNA4, IFNA5, IFNA6, IFNA7, IFNA8, IFNB1, DAB2IP, MAP3K5, TRAF2, ATF2, BMX, SMURF2, TRAF1, TRAF3, BIRC2, BIRC3, ZFP91, BCL2, CCL17, CISH, CLDN7, CCL11, NFKBIA, IL4, TNFSF4, ITPR1, ITPR2, ITPR3, BMF, BCL2L1, BCL2L11, NFATC4, ELK1, NFKBIB, NFKBIE, FOS, FOSB, JUN, FOSL1, JUND, FOSL2, JUNB, CREB1, CREM, NFATC2, NFATC1, IRF8, BRCA1, STAT1, STAT2, IRF9, CEBPB, CREBBP, IRF1, SMAD7, MYC, MCM5, EP300, IRF5, IRF7, STAT3, STAT5A, STAT5B, STAT6, STAT4